Persistent Organic Pollutants
Ursus maritimus, Comparative Toxicogenomics Database, MeSH D000083462

Effects on cell and tissue processes:
- Persistent Organic Pollutants affects regulation of transcription by RNA polymerase II, in Adipose Tissue (PMID 32808525)
